MNXR148030: O-acetyl-L-serine acetate-lyase (adding N6-substituted adenine)

Reaction: trans-zeatin + O-acetyl-L-serine = H(+) + acetate + D-lupinic acid
Mass and charge balanced.
EC numbers: 2.5.1.50 (zeatin 9-aminocarboxyethyltransferase)

The same reaction in each source database:
- KEGG R03133 (O-acetyl-L-serine acetate-lyase (adding N6-substituted adenine)): O-Acetyl-L-serine + Zeatin <=> Lupinate + Acetate
